torcetrapib
Homo sapiens, Comparative Toxicogenomics Database, MeSH C483909

Torcetrapib results in increased expression of mRNA:
- AASDHPPT, AFF2, AGPAT3, AHCTF1, AKIRIN1, AKT2, AKT3, AMMECR1, AMOTL1, AMZ2P1, ANGPT1, ANK3, ANKRD11, ANXA1, AP3D1, APBB2, APPL1, ARG2, ARHGAP29, ARID4B, ARL5B, ASAH2B, ATF3, ATG12, ATP2A2, ATRX, ATXN7L3B, BAGE2, BDNF, BICD2, BOD1L1, BRCC3, BTG2, C11orf96, C5orf24, CACUL1, CALD1, CAMK2D, CASK, CBL, CCDC88A, CCSAP, CCSER2, CD47, CD55, CDK14, CDK6, CEP89, CHD4, CHD9, CHML, CIMIP2B, CLN5, CNOT6L, CNST, CPEB4, CSNK1G1, CSRNP1, CSRNP3, CTH, CXADR, CYCS, CYREN, DBT, DCAF16, DCAF7, DCTN5, DNAJB14, DNAJC12, DNAJC13, DST, DUSP1, DUSP16, DYNC1H1, ECE1, EDRF1, EGLN1, EHBP1, EID1, EIF4G1, ELF1, EP400, EPPK1, ERC1, EXD2, EXOSC6, FAM114A1, FANCM, FBXL4, FBXO28, FGF9, FKBP10, FLRT2, FOS, FOSL2, FSD1L, FZD10, GADD45A, GCNA, GIT2, GLIPR1, GNG12, GOLGA2, GOLIM4, H1-3, HACD2, HAPSTR1, HAUS2, HEATR1, HECTD1, HFE, HIPK2, HSPH1, HTATSF1, ID4, IFI16, IGF2BP3, IL13RA1, IL6ST, ILF3, ING3, INHBA, INO80D, IRGQ, ITCH, ITPR2, ITPRID2, IWS1, JAK1, JPT2, JUN, JUNB, KITLG, KLF2, KLF6, KLF7, KLHDC10, KLHL24, KMT2A, LARS1, LIMA1, LINC00473, LINS1, LONRF2, LPCAT2, LRP12, LSM14B, LZIC, M6PR, MAP3K2 (PMID 23228038)
- MAP4, MBNL2, MEF2A, METTL16, MIR22HG, MITF, MKLN1, MRAS, MYL12A, MYO6, MYOT, NAA15, NAB2, NCOA3, NF2, NFATC2IP, NFE2L2, NFIL3, NFKBIZ, NPEPPS, NUP62CL, ODF2L, OGFRL1, ORMDL3, OTUD4, PALLD, PAPOLG, PAQR9, PATL1, PCM1, PCYT1A, PDE4B, PDE4D, PDK4, PDLIM5, PDP1, PER2, PGM2L1, PHACTR2, PHC3, PIP4K2B, PLD6, PLEKHA2, PLK2, PMAIP1, PMS2CL, POC1B, PPFIBP1, PRELID3B, PRICKLE1, PRKACB, PRRC2C, PSMD7, PTAR1, PTP4A1, PTPN14, PTPN2, PURB, PVR, PYGO1, RAB3B, RAB5C, RAD21, RBBP6, RBBP9, RBFOX2, RBM39, REL, RGS2, RIF1, RNF13, RNF152, RNF19A, RSL24D1, RSRC1, RUNDC1, S1PR3, SAMD8, SART3, SAV1, SCAF11, SCAI, SEL1L, SEPTIN11, SETP4, SETX, SGCB, SIK1, SIKE1, SINHCAF, SLAIN2, SLC25A13, SLC2A3, SLC30A4, SLC39A6, SMARCC1, SMC1A, SMC3, SNAPC1, SNX13, SOCS1, SPRED1, SPRY2, SREK1, SSR3, STK4, STON2, STS, SVIP, SZRD1, TACC1, TASP1, TBL1XR1, TCAF1, TCF4, TENT5A, TFRC, TGFB2, TGFBR2, TGOLN2, THUMPD3, TIPARP, TLE4, TMEM165, TNFRSF12A, TNPO2, TOB1, TOP3A, TP53BP1, TPM4, TPP2, TPR, TRIB1, TRIM2, TRIM23, TTC3, TUT7, TWF1, UBA6, UBE2W, UBXN4, UEVLD, UPF1, USP42, USP49, VPS13C, WARS2, WSB1, ZBTB21, ZC3H7A (PMID 23228038)
- ZFP36L2, ZFR, ZNF252P, ZNF277, ZNF37BP, ZNF436, ZNF587, ZNF616, ZNF641, ZNF655, ZNF704, ZNF740, ZNF800, ZNF836 (PMID 23228038)
- CCN1, CREM, CYP11B1, CYP11B2, GEM, NR4A1, NR4A2, NR4A3, PPIA, RHOB, USP4, ZNF331 (PMID 19164467)
- NOX1, NOX4, NOX5, NR3C1, NR3C2, PPARG, RARRES2 (PMID 25617244)
- CYP11A1, CYP17A1, CYP21A2, HSD3B2, STAR (PMID 28235592)
- CACNA1C (PMID 20498617)

Torcetrapib results in increased expression of protein:
- CYBB, CYP11B2, NOX1, NOX5, STAR (PMID 25617244)

Torcetrapib results in decreased activity of protein:
- CETP (PMID 18414186)

Torcetrapib results in decreased expression of protein:
- NOS3 (PMID 21920972)

Torcetrapib results in increased phosphorylation of protein:
- STAT3 (PMID 25617244)

Interactions in context:
- Acetylcysteine inhibits the reaction [torcetrapib results in increased expression of CYP11B1 mRNA] (PMID 25617244)
- setanaxib inhibits the reaction [torcetrapib results in increased expression of CYP11B1 mRNA] (PMID 25617244)
- 2-acetylphenothiazine inhibits the reaction [torcetrapib results in increased expression of CYP11B2 mRNA] (PMID 25617244)
- Acetylcysteine inhibits the reaction [torcetrapib results in increased expression of CYP11B2 mRNA] (PMID 25617244)
- NSC 74859 inhibits the reaction [torcetrapib results in increased expression of CYP11B2 mRNA] (PMID 25617244)
- Rotenone inhibits the reaction [torcetrapib results in increased expression of CYP11B2 mRNA] (PMID 25617244)
- setanaxib inhibits the reaction [torcetrapib results in increased expression of CYP11B2 mRNA] (PMID 25617244)
- 2-acetylphenothiazine inhibits the reaction [torcetrapib results in increased expression of NR3C1 mRNA] (PMID 25617244)
- Acetylcysteine inhibits the reaction [torcetrapib results in increased expression of NR3C1 mRNA] (PMID 25617244)
- Rotenone inhibits the reaction [torcetrapib results in increased expression of NR3C1 mRNA] (PMID 25617244)
- setanaxib inhibits the reaction [torcetrapib results in increased expression of NR3C1 mRNA] (PMID 25617244)
- 2-acetylphenothiazine inhibits the reaction [torcetrapib results in increased expression of NR3C2 mRNA] (PMID 25617244)
- Acetylcysteine inhibits the reaction [torcetrapib results in increased expression of NR3C2 mRNA] (PMID 25617244)
- Rotenone inhibits the reaction [torcetrapib results in increased expression of NR3C2 mRNA] (PMID 25617244)
- setanaxib inhibits the reaction [torcetrapib results in increased expression of NR3C2 mRNA] (PMID 25617244)
- 2-acetylphenothiazine inhibits the reaction [torcetrapib results in increased expression of PPARG mRNA] (PMID 25617244)
- setanaxib inhibits the reaction [torcetrapib results in increased expression of PPARG mRNA] (PMID 25617244)
- NSC 74859 inhibits the reaction [torcetrapib results in increased expression of RARRES2 mRNA] (PMID 25617244)
- setanaxib inhibits the reaction [torcetrapib results in increased expression of RARRES2 mRNA] (PMID 25617244)
- 2-acetylphenothiazine inhibits the reaction [torcetrapib results in increased expression of STAR mRNA] (PMID 25617244)
- Acetylcysteine inhibits the reaction [torcetrapib results in increased expression of STAR mRNA] (PMID 25617244)
- NSC 74859 inhibits the reaction [torcetrapib results in increased expression of STAR mRNA] (PMID 25617244)
- Rotenone inhibits the reaction [torcetrapib results in increased expression of STAR mRNA] (PMID 25617244)
- setanaxib inhibits the reaction [torcetrapib results in increased expression of STAR mRNA] (PMID 25617244)

Effects on cell and tissue processes:
- 2-acetylphenothiazine inhibits the reaction [torcetrapib results in increased positive regulation of aldosterone biosynthetic process], in Adipocytes, Cell Line (PMID 25617244)
- Acetylcysteine inhibits the reaction [torcetrapib results in increased positive regulation of aldosterone biosynthetic process], in Adipocytes, Cell Line (PMID 25617244)
- NSC 74859 inhibits the reaction [torcetrapib results in increased positive regulation of aldosterone biosynthetic process], in Adipocytes, Cell Line (PMID 25617244)
- Rotenone inhibits the reaction [torcetrapib results in increased positive regulation of aldosterone biosynthetic process], in Adipocytes, Cell Line (PMID 25617244)
- setanaxib inhibits the reaction [torcetrapib results in increased positive regulation of aldosterone biosynthetic process], in Adipocytes, Cell Line (PMID 25617244)
- torcetrapib results in increased positive regulation of aldosterone biosynthetic process, in Adipocytes, Cell Line (PMID 25617244)
- torcetrapib results in increased positive regulation of hydrogen peroxide biosynthetic process, in Adipocytes, Cell Line (PMID 25617244)
- torcetrapib results in increased positive regulation of superoxide anion generation, in Adipocytes, Cell Line (PMID 25617244)
- [Atorvastatin co-treated with torcetrapib] affects regulation of blood pressure, in Cardiovascular System (PMID 19029469)
